EIIA
Lacticaseibacillus casei, iPTMnet

Note: the organism is that of the substrates

Substrates (phosphorylation sites) (2):
- lacE: C483 (UniProt); PMID 2125053
- sorB: H14 (UniProt); PMID 10613875
